Pathway: S-adenosyl-L-methionine biosynthesis
Organism: Aliivibrio fischeri (strain ATCC 700601 / ES114) (Vibrio fischeri)

Class: Amino-acid biosynthesis

Sub-pathway: S-adenosyl-L-methionine from L-methionine
Step 1 of 1: S-adenosylmethionine synthase, gene metK (VF_0439), UniProt Q5E7R2, EC 2.5.1.6
  L-methionine + ATP + H2O = S-adenosyl-L-methionine + phosphate + diphosphate [RHEA:21080]
  Cofactors: Mg(2+), K(+)
  Location: Cytoplasm
  Evidence for the pathway: by sequence model
